PD-L1 regulation by the JAK/STAT signaling pathway in breast cancerJAK/STAT pathway activation is initiated by IFNG binding to its receptor, leading to JAK phosphorylation
JAK/STAT-mediated regulation of PD-L1 expression in breast cancer: Molecular mechanisms and implications for immunotherapy. Hua Sang, et al. iScience. 2026 Mar 20;29(3). PMC12996710, F1

PD-L1 regulation by the JAK/STAT signaling pathway in breast cancerJAK/STAT pathway activation is initiated by IFN-γ binding to its receptor, leading to JAK phosphorylation. This event recruits STAT proteins, which are phosphorylated by JAK kinases. The phosphorylated STATs then dimerize and translocate to the nucleus, binding to cytokine-responsive gene promoter regions, including the PD-L1 promoter, and promoting their expression. Amplification of 9p24.1 in TNBC increases JAK2/STAT3 pathway activation, driving PD-L1 expression and tumor progression. IFN-γ induces PD-L1 transcription via the JAK/STAT signaling pathway, and PD-L1-dependent STAT1 and STAT3 activation play a crucial role in this process. N-linked glycosylation of PD-L1 is essential for STAT activation and its pro-metastatic functions. This axis results in PD-L1 upregulation, facilitating immune evasion, tumor growth, and recruitment of CD163+ pro-tumoral macrophages in breast cancer

Automatic matches of the figure's words to Homo sapiens gene names (unchecked): EGFR, CXCL8, STAT1, STAT3, CD163
